Category: Sjogren's Syndrome
Organism: Homo sapiens
Source: DisGeNet, disease

Members (13):
- DGKQ, FCGR2A, GTF2I, IL12A, IRAK1BP1, ITSN2, NCF1, PHIP, PRDM1, PTTG1, STAT4, TNFAIP3, TNIP1